Reaction: O2 + Sesamolinol = Sesamolin + 2 H2O
Not balanced or not checked.
Compounds:
- O2 (MNXM735438; chebi:15379), O2, charge 0, SMILES O=O
- Sesamolinol (MNXM739847; chebi:9127), C20H20O7, charge 0, SMILES COC1=C(O)C=CC(O[C@H]2OC[C@H]3[C@@H]2CO[C@@H]3C2=CC=C3OCOC3=C2)=C1
- Sesamolin (MNXM9358; chebi:175751), C20H18O7, charge 0, SMILES C1=C(O[C@H]2OC[C@H]3[C@@H]2CO[C@@H]3C2=CC=C3OCOC3=C2)C=C2OCOC2=C1
- H2O (WATER; mnx:WATER), H2O, charge 0, SMILES [H]O[H]

The same reaction in each source database:
- ModelSEED: O2 + 2 H+ + (+)-sesamolinol = 2 H2O + (+)-sesamolin

Names: RXN-8704.c
EC numbers: 1.-.-.-
Source identifiers: ModelSEED rxn25084
MetaNetX MNXR177285
